benzo(a)pyrene-DNA adduct
Homo sapiens, Comparative Toxicogenomics Database, MeSH C056612

Interactions in context:
- BRCA1 protein affects the abundance of benzo(a)pyrene-DNA adduct (PMID 21256203)
- CAT promoter SNP promotes the reaction [Benzo(a)pyrene results in increased abundance of benzo(a)pyrene-DNA adduct] (PMID 23325794)
- CAT promotes the reaction [CYP1B1 gene SNP inhibits the reaction [Benzo(a)pyrene results in increased abundance of benzo(a)pyrene-DNA adduct]] (PMID 23325794)
- [Benzo(a)pyrene results in increased expression of CYP1A1 protein] which results in increased chemical synthesis of benzo(a)pyrene-DNA adduct (PMID 27830268)
- Butyric Acid promotes the reaction [[Benzo(a)pyrene results in increased expression of CYP1A1 protein] which results in increased chemical synthesis of benzo(a)pyrene-DNA adduct] (PMID 27830268)
- Calcitriol promotes the reaction [CYP1A1 protein results in increased chemical synthesis of benzo(a)pyrene-DNA adduct] (PMID 22837390)
- CYP1A1 protein results in increased chemical synthesis of benzo(a)pyrene-DNA adduct (PMID 22837390)
- trichostatin A promotes the reaction [[Benzo(a)pyrene results in increased expression of CYP1A1 protein] which results in increased chemical synthesis of benzo(a)pyrene-DNA adduct] (PMID 27830268)
- CYP1B1 gene SNP inhibits the reaction [Benzo(a)pyrene results in increased abundance of benzo(a)pyrene-DNA adduct] (PMID 23325794)

Effects on cell and tissue processes:
- [Benzo(a)pyrene results in increased cellular response to DNA damage stimulus] which results in increased abundance of benzo(a)pyrene-DNA adduct, in HT29 Cells (PMID 33411230)
- [Benzo(a)pyrene results in increased cellular response to DNA damage stimulus] which results in increased abundance of benzo(a)pyrene-DNA adduct, in Bronchi, Epithelial Cells, Cell Line, Transformed (PMID 32062438)
